Organism: Synechococcus sp. (strain RCC307)

Member: Magnesium-protoporphyrin IX monomethyl ester [oxidative] cyclase, gene acsF (SynRCC307_1476), UniProt A5GU20, EC 1.14.13.81
  Mg-protoporphyrin IX 13-monomethyl ester + 3 NADPH + 3 O2 + 2 H(+) = 3,8-divinyl protochlorophyllide a + 3 NADP(+) + 5 H2O [RHEA:33235]
  Cofactors: Fe cation
  Evidence for the pathway: by sequence model
Member: Light-independent protochlorophyllide reductase subunit B, gene chlB (SynRCC307_1565), UniProt A5GUA9, EC 1.3.7.7
  chlorophyllide a + oxidized 2[4Fe-4S]-[ferredoxin] + 2 ADP + 2 phosphate = protochlorophyllide a + reduced 2[4Fe-4S]-[ferredoxin] + 2 ATP + 2 H2O [RHEA:28202]
  Cofactors: [4Fe-4S] cluster
  Evidence for the pathway: by sequence model
Member: Light-independent protochlorophyllide reductase iron-sulfur ATP-binding protein, gene chlL (SynRCC307_1566), UniProt A5GUB0, EC 1.3.7.7
  chlorophyllide a + oxidized 2[4Fe-4S]-[ferredoxin] + 2 ADP + 2 phosphate = protochlorophyllide a + reduced 2[4Fe-4S]-[ferredoxin] + 2 ATP + 2 H2O [RHEA:28202]
  Cofactors: [4Fe-4S] cluster
  Function: Component of the dark-operative protochlorophyllide reductase (DPOR) that uses Mg-ATP and reduced ferredoxin to reduce ring D of protochlorophyllide (Pchlide) to form chlorophyllide a (Chlide). This reaction is light-independent. The L component serves as a unique electron donor to the NB-component of the complex, and binds Mg-ATP.
  Evidence for the pathway: by sequence model
Member: Light-independent protochlorophyllide reductase subunit N, gene chlN (SynRCC307_1564), UniProt A5GUA8, EC 1.3.7.7
  chlorophyllide a + oxidized 2[4Fe-4S]-[ferredoxin] + 2 ADP + 2 phosphate = protochlorophyllide a + reduced 2[4Fe-4S]-[ferredoxin] + 2 ATP + 2 H2O [RHEA:28202]
  Cofactors: [4Fe-4S] cluster
  Function: Component of the dark-operative protochlorophyllide reductase (DPOR) that uses Mg-ATP and reduced ferredoxin to reduce ring D of protochlorophyllide (Pchlide) to form chlorophyllide a (Chlide). This reaction is light-independent. The NB-protein (ChlN-ChlB) is the catalytic component of the complex.
  Evidence for the pathway: by sequence model

Pathway: chlorophyll biosynthesis (light-independent) (porphyrin-containing compound metabolism) in Synechococcus sp. (strain RCC307).
